Ligand: BMP8B
Organism: Homo sapiens
Protein name: Bone morphogenetic protein 8B

Receptors in cell-cell communication lists:
1. BMPR1A (Bone morphogenetic protein receptor type-1A): listed by CellCall (via LIANA), CellTalkDB, Guide to Pharmacology (via LIANA), LRdb, NicheNet v1, NicheNet v2, OmniPath ligrecextra, Pavlicev 2017, Ramilowski 2015, iTALK; putative; stimulation; PMID 32196115, 15621726, 23331499, 10504300
2. BMPR1B (Bone morphogenetic protein receptor type-1B): listed by CellCall (via LIANA), CellTalkDB, Guide to Pharmacology (via LIANA), LRdb, NicheNet v1, NicheNet v2, OmniPath ligrecextra, Pavlicev 2017, Ramilowski 2015, iTALK; putative; stimulation; PMID 32196115, 15621726
3. BMPR2 (Bone morphogenetic protein receptor type-2): listed by CellCall (via LIANA), CellTalkDB, Guide to Pharmacology (via LIANA), LRdb, NicheNet v1, NicheNet v2, OmniPath ligrecextra, Pavlicev 2017, Ramilowski 2015, iTALK; putative; stimulation; PMID 32196115, 15621726
4. ACVR1 (Activin receptor type-1): listed by Guide to Pharmacology (via LIANA), NicheNet v1, NicheNet v2, OmniPath ligrecextra, Pavlicev 2017, Ramilowski 2015, iTALK; putative; stimulation; PMID 23331499, 10504300
5. ACVR2A (Activin receptor type-2A): listed by Guide to Pharmacology (via LIANA), NicheNet v1, NicheNet v2, OmniPath ligrecextra, Pavlicev 2017, Ramilowski 2015, iTALK; putative; stimulation
6. ACVR2B (Activin receptor type-2B): listed by Guide to Pharmacology (via LIANA), NicheNet v1, NicheNet v2, OmniPath ligrecextra, Pavlicev 2017, Ramilowski 2015, iTALK; putative; stimulation
7. ACVR1+BMPR2: listed by CellChatDB (via LIANA), CellChatDB v2, Cellinker (via LIANA), ICELLNET (via LIANA), ICELLNET v2, LIANA consensus; BMP signalling; secreted signaling; KEGG: hsa04350; Cytokine: TGF; PMID 26893264, 27481709
8. BMPR1A+BMPR2: listed by CellChatDB (via LIANA), CellChatDB v2, Cellinker (via LIANA), ICELLNET (via LIANA), ICELLNET v2, LIANA consensus; BMP signalling; secreted signaling; KEGG: hsa04350; Cytokine: TGF; PMID 26893264, 27481709
9. BMPR1B+BMPR2: listed by CellChatDB (via LIANA), CellChatDB v2, Cellinker (via LIANA), ICELLNET (via LIANA), ICELLNET v2, LIANA consensus; BMP signalling; secreted signaling; KEGG: hsa04350; Cytokine: TGF; PMID 26893264, 27481709
10. ACVR1+ACVR2A: listed by CellChatDB (via LIANA), CellChatDB v2, ICELLNET (via LIANA), ICELLNET v2, LIANA consensus; BMP signalling; secreted signaling; KEGG: hsa04350; Cytokine: TGF; PMID 26893264, 27481709
11. ACVR1+ACVR2B: listed by CellChatDB (via LIANA), CellChatDB v2, ICELLNET (via LIANA), ICELLNET v2, LIANA consensus; BMP signalling; secreted signaling; KEGG: hsa04350; Cytokine: TGF; PMID 26893264, 27481709
12. ACVR2A+BMPR1B: listed by CellChatDB (via LIANA), Cellinker (via LIANA), ICELLNET (via LIANA), LIANA consensus
13. ACVR2B+BMPR1B: listed by CellChatDB (via LIANA), Cellinker (via LIANA), ICELLNET (via LIANA), LIANA consensus
14. PLAUR (Urokinase plasminogen activator surface receptor): listed by CellPhoneDB (via LIANA), CellTalkDB, LIANA consensus, NicheNet v2; PMID 32103204
15. ACVR2A+BMPR1A: listed by CellChatDB (via LIANA), ICELLNET (via LIANA), LIANA consensus
16. ACVR2B+BMPR1A: listed by CellChatDB (via LIANA), ICELLNET (via LIANA), LIANA consensus
17. ACVRL1 (Activin receptor type-1-like): listed by Guide to Pharmacology (via LIANA), OmniPath ligrecextra; stimulation
18. BMPR1A+ACVR2A: listed by CellChatDB v2, ICELLNET v2; BMP signalling; secreted signaling; KEGG: hsa04350; Cytokine: TGF; PMID 26893264, 27481709
19. BMPR1A+ACVR2B: listed by CellChatDB v2, ICELLNET v2; BMP signalling; secreted signaling; KEGG: hsa04350; Cytokine: TGF; PMID 26893264, 27481709
20. BMPR1B+ACVR2A: listed by CellChatDB v2, ICELLNET v2; BMP signalling; secreted signaling; KEGG: hsa04350; Cytokine: TGF; PMID 26893264, 27481709
21. BMPR1B+ACVR2B: listed by CellChatDB v2, ICELLNET v2; BMP signalling; secreted signaling; KEGG: hsa04350; Cytokine: TGF; PMID 26893264, 27481709
22. ABL1 (Tyrosine-protein kinase ABL1): listed by Qiao 2014